Curated chemical-gene interactions, Comparative Toxicogenomics Database
Organism: Mus musculus

The compound results in increased activity of protein:
- Cdc42, Rac1 (PMID 37270087)

The compound results in decreased activity of protein:
- Rhoa (PMID 37270087)

Effects on cell and tissue processes:
- CDC42 protein promotes the reaction [the compound results in increased positive regulation of cell migration], in Macrophages, Cell Line (PMID 37270087)
- CID2950007 inhibits the reaction [the compound results in increased positive regulation of cell migration], in Macrophages, Cell Line (PMID 37270087)
- the compound results in increased positive regulation of cell migration, in Macrophages, Cell Line (PMID 37270087)
- NSC 23766 inhibits the reaction [the compound results in increased positive regulation of cell migration], in Macrophages, Cell Line (PMID 37270087)
- RAC1 protein promotes the reaction [the compound results in increased positive regulation of cell migration], in Macrophages, Cell Line (PMID 37270087)
- CDC42 protein promotes the reaction [the compound results in increased positive regulation of filopodium assembly], in Macrophages, Cell Line (PMID 37270087)
- CID2950007 inhibits the reaction [the compound results in increased positive regulation of filopodium assembly], in Macrophages, Cell Line (PMID 37270087)
- the compound results in increased positive regulation of filopodium assembly, in Macrophages, Cell Line (PMID 37270087)
- NSC 23766 inhibits the reaction [the compound results in increased positive regulation of filopodium assembly], in Macrophages, Cell Line (PMID 37270087)
- RAC1 protein promotes the reaction [the compound results in increased positive regulation of filopodium assembly], in Macrophages, Cell Line (PMID 37270087)

Compound: dimethyl phosphate (MeSH C007477)
